Regulator: PBXIP1 (PBX homeobox interacting protein 1)
Species: Homo sapiens
Database: CollecTRI2
Regulator class: transcription cofactor
Content: signed links from curated resources and from text mining of abstracts (ExTRI2); counts in brackets are statements of an increase or a decrease

Activated targets (15):
- CCND1 (cyclin D1): ExTRI2 (3 up, 0 down); PMID 26590606, 25800793, 32131934
- CCNB1 (cyclin B1): ExTRI2 (3 up, 0 down); PMID 26590606, 25800793, 24038948
- GLI1 (GLI family zinc finger 1): ExTRI2; PMID 26796282
- PTK2 (protein tyrosine kinase 2): ExTRI2; PMID 25486428, 34326318
- AKT1 (AKT serine/threonine kinase 1): ExTRI2 (5 up, 0 down); PMID 26463629, 27458096, 34326318, 28039608, 18302941
- F9 (coagulation factor IX): ExTRI2; PMID 26796282
- SNAI2 (snail family transcriptional repressor 2): ExTRI2; PMID 26590606
- SMAD2 (SMAD family member 2): ExTRI2; PMID 28075456
- CDH2 (cadherin 2): ExTRI2; PMID 26590606
- BCL2 (BCL2 apoptosis regulator): ExTRI2; PMID 25800793
- CCNA2 (cyclin A2): ExTRI2 (2 up, 0 down); PMID 26590606, 25800793
- SHH (sonic hedgehog signaling molecule): ExTRI2; PMID 26796282
- SMO (smoothened, frizzled class receptor): ExTRI2; PMID 26796282
- RAB5A (RAB5A, member RAS oncogene family): ExTRI2; PMID 37797694
- MMP2 (matrix metallopeptidase 2): ExTRI2; PMID 26590606

Repressed targets (8):
- BAX (BCL2 associated X, apoptosis regulator): ExTRI2; PMID 25800793
- CDH1 (cadherin 1): ExTRI2; PMID 26590606
- COL11A2 (collagen type XI alpha 2 chain): ExTRI2; PMID 25800793
- ESR1 (estrogen receptor 1): ExTRI2; PMID 17043237
- GADD45A (growth arrest and DNA damage inducible alpha): ExTRI2; PMID 24038948
- MRPL41 (mitochondrial ribosomal protein L41): ExTRI2; PMID 25800793
- PBX1 (PBX homeobox 1): ExTRI2; PMID 22187427
- TCF3 (transcription factor 3): ExTRI2; PMID 12360403

Targets with no sign in the literature, given a positive sign by the database's default rules (1):
- IVL (involucrin): ExTRI2; PMID 25060351
